Quercetin
Canis lupus familiaris, Comparative Toxicogenomics Database, MeSH D011794

Quercetin results in decreased activity of protein:
- DHRS4 (PMID 17827741)

Quercetin results in decreased expression of protein:
- HSP70 (PMID 17009600)

Interactions in context:
- Quercetin inhibits the reaction [ABCB1 protein results in increased secretion of Ritonavir] (PMID 15266218)
